Pathway figure: Hh signal transduction in Drosophila and mammalian systems
Paper: Decoding the phosphorylation code in Hedgehog signal transduction. Yongbin Chen, et al. Cell Res. 2013 Feb;23(2):186-200. PMC3567827, Figure 1
Automatic matches of the figure's words to Homo sapiens gene names (unchecked): SMO, DIP, GPC3, GPC4, GPC6, GAS1, GRK2, KIF7, SUFU, SPOP

Caption: Hh signal transduction in Drosophila and mammalian systems. Hh protein is lipid-modified. Drosophila and mammalian HSPGs, Dally, Dally-like (Dlp), GPC3, GPC4 and GPC6 modulate Hh signaling. In the absence of Hh, Ptc inhibits Smo, allowing CiF/GliF to be phosphorylated by multiple kinases and targeted for Slimb/β-TRCP-mediated proteolysis to generate CiR/GliR. In Drosophila, the kinesin-like protein Cos2 acts as a molecular scaffold to bridge Ci to its kinases. In the presence of Hh, Ptc inhibition of Smo is released, which triggers Smo phosphorylation by PKA, CK1 and Gprk2/GRK2, leading to its cell surface accumulation and activation. Smo recruits Cos2-Fu complex to the cell surface, and dissociates Cos2-Ci-kinase complexes to inhibit Ci phosphorylation and processing. In the presence of high levels of Hh, Fu converts CiF into CiA by antagonizing Sufu inhibition. CiA is unstable and degraded by the HIB-mediated Ub/proteasome pathway. Fu-Cos2 also regulates Smo phosphorylation in a feedback loop mechanism. In mammals, Hh induces Smo phosphorylation by CK1 and GRK2, leading to its ciliary accumulation (not shown here) and activation. Sufu is a major whereas Kif7 a minor inhibitor of Gli proteins. The HIB homolog SPOP is responsible for degrading Gli proteins in the absence of Sufu. CiF/GliF: full length Ci/Gli; CiA/GliA: activator form of Ci/Gli; CiR/GliR: repressor form of Ci/Gli. Adapted from reference.
